Automatic matches of the figure's words to Homo sapiens gene names (unchecked): HP, EGFR, EGR1

Caption: Working model on the molecular mechanism by which the H. pylori T4SS induces potent IL-8 induction in human endothelial cells. We propose that the H. pylori T4SS triggers IL-8 induction in endothelial cells by interacting with an as yet unidentified integrin (shown as yellow/beige heterodimer) via the T4SS-associated adhesin, CagL, and its RGD motif. This triggers the activation of downstream signaling intermediates (diamond symbols), leading to activation of NF-κB and subsequent expression of IL-8. Other transcription factors (TFs) important for regulating inflammatory genes, such as EGR1, AP-1, or STAT3, may also contribute to the induction of IL-8 in endothelial cells. This study shows that the H. pylori T4SS/CagL is capable of upregulating EGR1 expression (not depicted). The latter is a known downstream response of EGFR activation. The precise mechanism by which the H. pylori T4SS/CagL triggers activation of EGFR signaling is currently unclear. It may occur either via integrin-EGFR crosstalk subsequent to the binding of CagL to integrin (blue solid arrow) or direct interaction of CagL with EGFR via an unknown mechanism (blue dashed arrow). Alternatively, CagL-integrin interaction may activate an ADAM17-like metalloprotease that results in the shedding of heparin-binding epidermal growth factor (HB-EGF) (solid circles), which then binds to EGFR and activates EGFR signaling. Finally, our findings show that H. pylori T4SS/CagL is able to upregulate EGFR expression. We propose that this occurs via stimulation of a hitherto unknown receptor (rectangle) and the corresponding downstream signaling pathway, acting as a positive feedback mechanism by which H. pylori further potentiates EGFR-dependent IL-8 induction in HUVECs. The number of signaling intermediates illustrated is arbitrary.
Paper: Helicobacter pylori Type IV Secretion System and Its Adhesin Subunit, CagL, Mediate Potent Inflammatory Responses in Primary Human Endothelial Cells. Mona Tafreshi, et al. Front Cell Infect Microbiol. 2018;8:22. PMC5808116, Figure 8
Pathway figure: H. pylori T4SS induces potent IL-8 induction
